# References for The ShoB Pore-forming Toxin (ShoB) Family (TC 1.C.135)

Fozo, E.M. (2012). New type I toxin-antitoxin families from "wild" and laboratory strains of E. coli: Ibs-Sib, ShoB-OhsC and Zor-Orz. RNA Biol 9: 1504-1512.
Fozo, E.M., M. Kawano, F. Fontaine, Y. Kaya, K.S. Mendieta, K.L. Jones, A. Ocampo, K.E. Rudd, and G. Storz. (2008). Repression of small toxic protein synthesis by the Sib and OhsC small RNAs. Mol. Microbiol. 70: 1076-1093.